N-terminal methionine N(alpha)-acetyltransferase NatE
Rhea reaction RHEA:50572

Enzyme classification: EC 2.3.1.258, N-terminal methionine N(alpha)-acetyltransferase NatE
Equation: N-terminal L-methionyl-L-valyl-[protein] + acetyl-CoA = N-terminal N(alpha)-acetyl-L-methionyl-L-valyl-[protein] + CoA + H(+)
Left side:
- N-terminal L-methionyl-L-valyl-[protein]: GENERIC:12730; reactive part N-terminal L-methionyl-L-valine residue (CHEBI:133403)
- acetyl-CoA [acetyl-CoA(4−)]: CHEBI:57288; formula C23H34N7O17P3S, charge -4; SMILES CC(=O)SCCNC(=O)CCNC(=O)[C@H](O)C(C)(C)COP(=O)([O-])OP(=O)([O-])OC[C@H]1O[C@@H](n2cnc3c(N)ncnc32)[C@H](O)[C@@H]1OP(=O)([O-])[O-]
Right side:
- N-terminal N(alpha)-acetyl-L-methionyl-L-valyl-[protein]: GENERIC:12731; reactive part N-terminal N(alpha)-acetyl-L-methionyl-L-valine residue (CHEBI:133402)
- CoA [coenzyme A(4−)]: CHEBI:57287; formula C21H32N7O16P3S, charge -4; SMILES CC(C)(COP(=O)([O-])OP(=O)([O-])OC[C@H]1O[C@@H](n2cnc3c(N)ncnc32)[C@H](O)[C@@H]1OP(=O)([O-])[O-])[C@@H](O)C(=O)NCCC(=O)NCCS
- H(+) [hydron]: CHEBI:15378; formula H, charge 1; SMILES [H+]
Reaction SMILES (left to right): *C(=O)[C@@H](NC(=O)[C@@H]([NH3+])CCSC)C(C)C.CC(=O)SCCNC(=O)CCNC(=O)[C@H](O)C(C)(C)COP(=O)([O-])OP(=O)([O-])OC[C@H]1O[C@@H](N2C=NC3=C2N=CN=C3N)[C@H](O)[C@@H]1OP(=O)([O-])[O-]>>*C(=O)[C@@H](NC(=O)[C@H](CCSC)NC(C)=O)C(C)C.CC(C)(COP(=O)([O-])OP(=O)([O-])OC[C@H]1O[C@@H](N2C=NC3=C2N=CN=C3N)[C@H](O)[C@@H]1OP(=O)([O-])[O-])[C@@H](O)C(=O)NCCC(=O)NCCS.[H+]
Status: approved, chemically balanced.
Gene Ontology function: GO:0120518 protein N-terminal-methionine acetyltransferase activity
Cross-references: MetaCyc RXN-17868
Specific form of: N-terminal L-methionyl-[protein] + acetyl-CoA = N-terminal N(alpha)-acetyl-L-methionyl-[protein] + CoA + H(+) (RHEA:75239)

Enzymes curated in Swiss-Prot (10 proteins, 10 organisms):
- Homo sapiens (Human): NAA50, N-alpha-acetyltransferase 50 (Q9GZZ1; experimental; PMID:19744929, PMID:21900231, PMID:22311970, PMID:27484799)
- Mycobacterium tuberculosis (strain ATCC 25618 / H37Rv): rimI, N-alpha-acetyltransferase RimI (I6YG32; experimental; PMID:27353550)
- Saccharomyces cerevisiae (strain ATCC 204508 / S288c) (Baker's yeast): NAT5, N-alpha-acetyltransferase NAT5 (Q08689; experimental; PMID:25886145)
- Bos taurus (Bovine): NAA50, N-alpha-acetyltransferase 50 (Q0IIJ0; by similarity)
- Danio rerio (Zebrafish) (Brachydanio rerio): naa50, N-alpha-acetyltransferase 50 (Q6DBY2; by similarity)
- Drosophila melanogaster (Fruit fly): san, Probable N-acetyltransferase san (Q9NHD5; by similarity)
- Mus musculus (Mouse): Naa50, N-alpha-acetyltransferase 50 (Q6PGB6; by similarity)
- Pongo abelii (Sumatran orangutan) (Pongo pygmaeus abelii): NAA50, N-alpha-acetyltransferase 50 (Q5RF28; by similarity)
- Xenopus laevis (African clawed frog): naa50, N-alpha-acetyltransferase 50 (Q6GP53; by similarity)
- Xenopus tropicalis (Western clawed frog) (Silurana tropicalis): naa50, N-alpha-acetyltransferase 50 (Q5XGA9; by similarity)

Literature: PMID:18801358, PMID:17502424, PMID:19744929, PMID:25886145, PMID:27353550
